# flgBCDEFGHIJ

Organism: Escherichia coli K-12 MG1655
Source: RegulonDB 14.5
Location: 1131018-1138312, forward strand
Promoter sequences: the transcription start is the capital letter

Genes in order:
1. flgB (b1073): flagellar basal-body rod protein FlgB
2. flgC (b1074): flagellar basal-body rod protein FlgC
3. flgD (b1075): flagellar biosynthesis, initiation of hook assembly
4. flgE (b1076): flagellar hook protein FlgE
5. flgF (b1077): flagellar basal-body rod protein FlgF
6. flgG (b1078): flagellar basal-body rod protein FlgG
7. flgH (b1079): flagellar L-ring protein
8. flgI (b1080): flagellar P-ring protein
9. flgJ (b1081): putative peptidoglycan hydrolase FlgJ

Transcription units:
- flgB, flgC, flgD, flgE, flgF, flgG, flgH, flgI, flgJ, from promoter flgBp (sigma70), start -25 from flgB, sequence gacccattttgcgtttattccgccgataacgcgcgcgtaaaggcatttaagctgatggcaGaattttgatacctgcggagg; activated by FlhDC. Unrated evidence, PMID 1482109, 3549690, 8158647, 31271063, 22083893.
